Formation of Incision Complex in GG-NER

Organism: Homo sapiens
Source: Reactome R-HSA-5696395

After the XPC complex and the UV-DDB complex bind damaged DNA, a basal transcription factor TFIIH is recruited to the nucleotide excision repair (NER) site (Volker et al. 2001, Riedl et al. 2003). DNA helicases ERCC2 (XPD) and ERCC3 (XPB) are subunits of the TFIIH complex. ERCC2 unwinds the DNA around the damage in concert with the ATPase activity of ERCC3, creating an open bubble (Coin et al. 2007). Simultaneously, the presence of the damage is verified by XPA (Camenisch et al. 2006). The recruitment of XPA is partially regulated by PARP1 and/or PARP2 (King et al. 2012).
Two DNA endonucleases, ERCC5 (XPG) and the complex of ERCC1 and ERCC4 (XPF), are recruited to the open bubble structure to form the incision complex that will excise the damaged oligonucleotide from the affected DNA strand (Dunand-Sauthier et al. 2005, Zotter et al. 2006, Riedl et al. 2003, Tsodikov et al. 2007, Orelli et al. 2010). The RPA heterotrimer coats the undamaged DNA strand, thus protecting it from the endonucleolytic attack (De Laat et al. 1998).
References, PMID: 9716411, 11511374, 16491090, 17948053, 14517266, 19940136, 23038248, 15590680, 17000769, 17466626

Part of: Global Genome Nucleotide Excision Repair (GG-NER)

Steps in order:

(1) TFIIH binds GG-NER site to form a verification complex
Equation: TFIIH + Ub:XPC:RAD23:CETN2:Distorted dsDNA:PAR-UV-DDB:PAR-PARP1,PAR-PARP2 -> Ub:XPC:RAD23:CETN2:Distorted dsDNA:PAR-UV-DDB:TFIIH:PAR-PARP1,PAR-PARP2
Location: nucleoplasm
Transcription factor II H (TFIIH) complex is recruited to DNA damage sites after the damage is recognized by the XPC:RAD23:CETN2 complex and the UV-DDB complex (DDB1:DDB2) (Volker et al. 2001, Araujo and Wood 1999).
TFIIH consists of ten subunits organized into a ring-like structure (Schultz et al. 2000). The TFIIH core, also forming a ring-like structure, includes a DNA helicase ERCC3 (XPB), GTF2H1 (BTF2-p62), GTF2H2 (BTF2-p44), GTF2H3 (BTF2-p34) and GTF2H4 (BTF2-p52). GTF2H4 directly interacts with ERCC3 and anchors it to the TFIIH complex (Jawhari et al. 2002). Another DNA helicase, ERCC2 (XPD) is anchored to the TFIIH complex by binding to the GTF2H2 subunit (Coin et al. 1998). The CDK-activating kinase (CAK) complex, consisting of CCNH (cyclin H), CDK7 and MNAT1 (MAT1) is included in the TFIIH complex through an interaction with ERCC2 (Reardon et al. 1996, Rossignol et al. 1997). The tenth subunit, GTF2H5 (TTDA, TFB5, BTF2-p5) is important for the stability of the TFIIH complex (Giglia-Mari et al. 2004). The TFIIH complex binds the DNA damage site after XPC:RAD23:CETN2 complex recognizes the damage (Volker et al. 2001, Riedl et al. 2003), and the ERCC3 and GTF2H1 subunits of TFIIH directly interact with XPC (Yokoi et al. 2003).
Where:
  TFIIH = complex of GTF2H2, GTF2H5, ERCC2, ERCC3, GTF2H4, CAK, GTF2H1, GTF2H3
  CAK = complex of CDK7, MNAT1, CCNH
  Ub:XPC:RAD23:CETN2:Distorted dsDNA:PAR-UV-DDB:PAR-PARP1,PAR-PARP2 = complex of PAR-PARP1,PAR-PARP2 dimers, Ub:XPC:RAD23:CETN2:Distorted dsDNA:PAR-UV-DDB
  PAR-PARP1,PAR-PARP2 dimers = complex of 2 PAR-PARP1,PAR-PARP2
  PAR-PARP1,PAR-PARP2 = any of PAR-PARP1, PAR-PARP2
  PAR-PARP1: with L-glutamyl-5-poly(ADP-ribose)
  PAR-PARP2: with L-glutamyl-5-poly(ADP-ribose)
  Ub:XPC:RAD23:CETN2:Distorted dsDNA:PAR-UV-DDB = complex of Ub:XPC:RAD23:CETN2, PAR-DDB2:DDB1:CUL4A:RBX1, Distorted dsDNA
  Ub:XPC:RAD23:CETN2 = complex of CETN2, Ub:XPC, RAD23
  Ub:XPC = complex of Ub-XPC, Ubiquitin
  Ub-XPC: with ubiquitinylated lysine
  Ubiquitin = any of RPS27A(1-76), UBA52(1-76), UBB(1-76), UBB(77-152), UBB(153-228), UBC(1-76), UBC(77-152), UBC(153-228), UBC(229-304), UBC(305-380), UBC(381-456), UBC(457-532), UBC(533-608), UBC(609-684)
  RAD23 = any of RAD23B, RAD23A
  PAR-DDB2:DDB1:CUL4A:RBX1 = complex of DDB1:PAR-DDB2, CUL4, RBX1
  DDB1:PAR-DDB2 = complex of PAR-DDB2, DDB1
  PAR-DDB2: with L-glutamyl-5-poly(ADP-ribose)
  CUL4 = any of CUL4A, CUL4B
  Ub:XPC:RAD23:CETN2:Distorted dsDNA:PAR-UV-DDB:TFIIH:PAR-PARP1,PAR-PARP2 = complex of TFIIH, Ub:XPC:RAD23:CETN2:Distorted dsDNA:PAR-UV-DDB:PAR-PARP1,PAR-PARP2
References, PMID: 10734143, 11511374, 9130708, 11007478, 12080057, 15220921, 25154395, 14517266, 10526214, 8692841, 9771713
Follows, from another pathway: PARP1 or PARP2 PARylates DDB2 and autoPARylates (in DNA Damage Recognition in GG-NER)
Next: step 2

(2) Recruitment of XPA and release of CAK
Equation: Ub:XPC:RAD23:CETN2:Distorted dsDNA:PAR-UV-DDB:TFIIH:PAR-PARP1,PAR-PARP2 + XPA -> Ub:XPC:RAD23:CETN2:Distorted dsDNA:PAR-UV-DDB:TFIIH Core:XPA:PAR-PARP1,PAR-PARP2 + CAK
Location: nucleoplasm
XPA binds the DNA damage site through interaction with the TFIIH complex subunit GTF2H5 (TTDA) (Ziani et al. 2014), and also interacts with the DDB2 subunit of the UV-DDB complex (Wakasugi et al. 2001, Wakasugi et al. 2009, Takedachi et al. 2010). PARylated PARP1 (or possibly PARP2) (King et al. 2012) facilitates XPA association with chromatin. Binding of XPA is accompanied by the release of the CAK subcomplex from the TFIIH complex (Coin et al. 2008).
Where:
  Ub:XPC:RAD23:CETN2:Distorted dsDNA:PAR-UV-DDB:TFIIH Core:XPA:PAR-PARP1,PAR-PARP2 = complex of TFIIH Core, Ub:XPC:RAD23:CETN2:Distorted dsDNA:PAR-UV-DDB:PAR-PARP1,PAR-PARP2, XPA
  TFIIH Core = complex of GTF2H2, GTF2H5, ERCC2, ERCC3, GTF2H4, GTF2H1, GTF2H3
References, PMID: 20368362, 19056823, 25154395, 11278856, 18614043, 23038248
Next: step 3

(3) CHD1L is recruited to GG-NER site
Equation: CHD1L + Ub:XPC:RAD23:CETN2:Distorted dsDNA:PAR-UV-DDB:TFIIH Core:XPA:PAR-PARP1,PAR-PARP2 -> Ub:XPC:RAD23:CETN2:Distorted dsDNA:PAR-UV-DDB:TFIIH Core:XPA:PAR-PARP1,PAR-PARP2:CHD1L
Location: nucleoplasm
A chromatin remodeling enzyme CHD1L (ALC1) is recruited to DNA damage sites through interaction with PARylated PARP1 (or possibly PARP2) (Ahel et al. 2009) or PARylated DDB2 (Pines et al. 2012). CHD1L catalyzes PARP-stimulated nucleosome sliding and is needed for efficient PARP-dependent DNA repair (Ahel et al. 2009). CHD1L depletion or PARP inhibition impair global genomic nucleotide excision repair (GG-NER) of UV-induced DNA damage (Pines et al. 2012).
Where:
  Ub:XPC:RAD23:CETN2:Distorted dsDNA:PAR-UV-DDB:TFIIH Core:XPA:PAR-PARP1,PAR-PARP2:CHD1L = complex of CHD1L, Ub:XPC:RAD23:CETN2:Distorted dsDNA:PAR-UV-DDB:TFIIH Core:XPA:PAR-PARP1,PAR-PARP2
References, PMID: 19661379, 23045548
Next: step 4

(4) ERCC2 and ERCC3 DNA helicases form an open bubble structure in damaged DNA
Equation: ATP + Ub:XPC:RAD23:CETN2:Distorted dsDNA:PAR-UV-DDB:TFIIH Core:XPA:PAR-PARP1,PAR-PARP2:CHD1L -> Ub:XPC:RAD23:CETN2:Open bubble-dsDNA:PAR-UV-DDB:TFIIH Core:XPA:PAR-PARP1,PAR-PARP2:CHD1L + ADP + Pi
Location: nucleoplasm
Enzyme or catalyst: Ub:XPC:RAD23:CETN2:Distorted dsDNA:PAR-UV-DDB:TFIIH Core:XPA:PAR-PARP1,PAR-PARP2:CHD1L, helicase activity
Two DNA helicases XPB (ERCC3) and XPD (ERCC2), which are part of the TFIIH complex, unwind the distorted DNA duplex around the lesion to form an open bubble structure that exposes the damaged site. The helicase activity of the TFIIH complex is stimulated by the presence of XPA and the XPC:RAD23:CETN2 complex (Winkler et al. 2001). The 5'->3' directed helicase activity of ERCC2 (Kuper et al. 2012) is crucial for unwinding of the distorted dsDNA during nucleotide excision repair (NER) (Coin et al. 2007). The 3'->5' directed DNA helicase ERCC3 contributes to dsDNA unwinding during NER through ATP hydrolysis (Coin et al. 2007). In addition to DNA unwinding, ERCC2 and ERCC3 verify the presence of DNA damage (Oksenych et al. 2009, Mathieu et al. 2010, Mathieu et al. 2013). Verification of DNA damage also involves XPA (Camenisch et al. 2006). The binding site of XPC determines which DNA strand is selected by ERCC2 to verify the presence of lesions (Sugasawa et al. 2009).
Where:
  Ub:XPC:RAD23:CETN2:Open bubble-dsDNA:PAR-UV-DDB:TFIIH Core:XPA:PAR-PARP1,PAR-PARP2:CHD1L = complex of CHD1L, TFIIH Core, PAR-PARP1,PAR-PARP2 dimers, Ub:XPC:RAD23:CETN2:Open bubble-dsDNA:PAR-UV-DDB, XPA
  Ub:XPC:RAD23:CETN2:Open bubble-dsDNA:PAR-UV-DDB = complex of Ub:XPC:RAD23:CETN2, PAR-DDB2:DDB1:CUL4A:RBX1, damaged DNA with open bubble structure
References, PMID: 16491090, 22081108, 19713942, 19941824, 20876134, 11141066, 23352696, 17466626
Next: step 5

(5) SUMOylation of XPC
Equation: Ub:XPC:RAD23:CETN2:Open bubble-dsDNA:PAR-UV-DDB:TFIIH Core:XPA:PAR-PARP1,PAR-PARP2:CHD1L + SUMO1,2,3:UBE2I -> UBE2I + Ub,SUMO:XPC:RAD23:CETN2:Open bubble-dsDNA:PAR-UV-DDB:TFIIH Core:XPA:PAR-PARP1, PAR-PARP2:CHD1L
Location: nucleoplasm
Enzyme or catalyst: PIAS1,3, SUMO transferase activity
XPC undergoes SUMOylation following UV irradiation on several consensus SUMOylation sites (van Cuijk et al. 2015). SUMOylation of XPC probably succeeds the UV-DDB mediated ubiquitination of XPC, as the presence of both DDB2 and XPA is required for SUMOylation (Wang et al. 2005), but it has also been reported that SUMOylation of XPC was DDB2-independent (Akita et al. 2015). It is unclear whether XPC is modified by SUMO1 (Wang et al. 2005, Akita et al. 2015) or poly-SUMO2/3 (Poulsen et al. 2013). SUMO conjugases PIAS1 and PIAS3 both interact with XPC and may catalyze XPC SUMOylation (Akita et al. 2015).
Where:
  SUMO1,2,3:UBE2I = any of SUMO1:C93-UBE2I, SUMO2:UBE2I, SUMO3:UBE2I
  SUMO1:C93-UBE2I = complex of SUMO1-C93-UBE2I, UBE2I-G97-SUMO1
  SUMO1-C93-UBE2I: with S-(glycyl)-L-cysteine (Cys-Gly) at 93
  UBE2I-G97-SUMO1: with S-(glycyl)-L-cysteine (Cys-Gly) at 97
  SUMO2:UBE2I = complex of UBE2I-G93-SUMO2, SUMO2-C93-UBE2I
  UBE2I-G93-SUMO2: with S-(glycyl)-L-cysteine (Cys-Gly) at 93
  SUMO2-C93-UBE2I: with S-(glycyl)-L-cysteine (Cys-Gly) at 93
  SUMO3:UBE2I = complex of SUMO3-C93-UBE2I, UBE2I-G92-SUMO3
  SUMO3-C93-UBE2I: with S-(glycyl)-L-cysteine (Cys-Gly) at 93
  UBE2I-G92-SUMO3: with S-(glycyl)-L-cysteine (Cys-Gly) at 92
  Ub,SUMO:XPC:RAD23:CETN2:Open bubble-dsDNA:PAR-UV-DDB:TFIIH Core:XPA:PAR-PARP1, PAR-PARP2:CHD1L = complex of CHD1L, PAR-DDB2:DDB1:CUL4A:RBX1, Ub,SUMO:XPC:RAD23:CETN2, TFIIH Core, PAR-PARP1,PAR-PARP2 dimers, damaged DNA with open bubble structure, XPA
  Ub,SUMO:XPC:RAD23:CETN2 = complex of CETN2, RAD23, Ub,SUMO:XPC
  Ub,SUMO:XPC = complex of Ub,SUMO-XPC, Ubiquitin, SUMO1,2,3
  Ub,SUMO-XPC: with ubiquitinylated lysine, sumoylated lysine
  SUMO1,2,3 = any of SUMO1, SUMO2, SUMO3
  PIAS1,3 = any of PIAS1, PIAS3
References, PMID: 23751493, 26151477, 26042670, 16030353
Next: step 6

(6) RNF111 ubiquitinates SUMOylated XPC
Equation: K63polyUb:C87-UBC13:MMS2 + Ub,SUMO:XPC:RAD23:CETN2:Open bubble-dsDNA:PAR-UV-DDB:TFIIH Core:XPA:PAR-PARP1, PAR-PARP2:CHD1L -> UBC13:MMS2 + Open bubble-dsDNA:PAR-UV-DDB:TFIIH Core:XPA:PAR-PARP1, PAR-PARP2:CHD1L + Ub,SUMO,K63polyUb:XPC:RAD23:CETN2
Location: nucleoplasm
Enzyme or catalyst: RNF111, ubiquitin protein ligase activity (EC 2.3.2.-)
SUMOylated XPC is recognized by the SUMO-targeted ubiquitin ligase RNF111 (Arcadia) that, together with the E2 ubiquitin conjugating complex of UBE2N (UBC13) and UBE2V2 (MMS2), generates K63-linked polyubiquitin chains on XPC (Poulsen et al. 2013) to efficiently release XPC from UV lesions (van Cuijk et al. 2015). The release of K63-polyubiquitinated XPC occurs from GG-NER pre-incision complexes that contain TFIIH and XPA and promotes optimal access/binding of ERCC5 (XPG) endonuclease to the pre-incision complex (van Cuijk et al. 2015). Successful binding of ERCC5 endonuclease 3' to the damage facilitates binding of the ERCC1:ERCC4 (ERCC1:XPF) endonuclease and progression of the NER reaction.
Where:
  K63polyUb:C87-UBC13:MMS2 = complex of K63polyUb:C87-UBE2N, UBE2V2
  K63polyUb:C87-UBE2N = complex of K63-Ub, K63polyUb-C87-UBE2N
  K63-Ub = any of Ub-63-RPS27A, Ub-63-UBA52, Ub-63-UBB, Ub-139-UBB(77-152), Ub-215-UBB(153-228), Ub-63-UBC, Ub-139-UBC(77-152), Ub-215-UBC(153-228), Ub-291-UBC(229-304), Ub-367-UBC(305-380), Ub-443-UBC(381-456), Ub-519-UBC(457-532), Ub-595-UBC(533-608), Ub-671-UBC(609-684)
  Ub-63-RPS27A: with ubiquitinylated lysine at 63
  Ub-63-UBA52: with ubiquitinylated lysine at 63
  Ub-63-UBB: with ubiquitinylated lysine at 63
  Ub-139-UBB(77-152): with ubiquitinylated lysine at 139
  Ub-215-UBB(153-228): with ubiquitinylated lysine at 215
  Ub-63-UBC: with ubiquitinylated lysine at 63
  Ub-139-UBC(77-152): with ubiquitinylated lysine at 139
  Ub-215-UBC(153-228): with ubiquitinylated lysine at 215
  Ub-291-UBC(229-304): with ubiquitinylated lysine at 291
  Ub-367-UBC(305-380): with ubiquitinylated lysine at 367
  Ub-443-UBC(381-456): with ubiquitinylated lysine at 443
  Ub-519-UBC(457-532): with ubiquitinylated lysine at 519
  Ub-595-UBC(533-608): with ubiquitinylated lysine at 595
  Ub-671-UBC(609-684): with ubiquitinylated lysine at 671
  K63polyUb-C87-UBE2N: with S-(glycyl)-L-cysteine (Cys-Gly) at 87
  UBC13:MMS2 = complex of UBE2N(1-152), UBE2V2
  Open bubble-dsDNA:PAR-UV-DDB:TFIIH Core:XPA:PAR-PARP1, PAR-PARP2:CHD1L = complex of CHD1L, PAR-DDB2:DDB1:CUL4A:RBX1, TFIIH Core, PAR-PARP1,PAR-PARP2 dimers, damaged DNA with open bubble structure, XPA
  Ub,SUMO,K63polyUb:XPC:RAD23:CETN2 = complex of CETN2, Ub,SUMO,K63polyUb:XPC, RAD23
  Ub,SUMO,K63polyUb:XPC = complex of Ubiquitin, K63-Ub, SUMO1,2,3, Ub,SUMO,K63polyUb-XPC
  Ub,SUMO,K63polyUb-XPC: with 2 x ubiquitinylated lysine, sumoylated lysine
References, PMID: 23751493, 26151477
Next: step 7

(7) Formation of the pre-incision complex in GG-NER
Equation: ERCC5 + RPA heterotrimer + Open bubble-dsDNA:PAR-UV-DDB:TFIIH Core:XPA:PAR-PARP1, PAR-PARP2:CHD1L -> pre-incision complex with open DNA bubble
Location: nucleoplasm
Once an open bubble structure is generated in damaged dsDNA through a DNA helicase activity of the TFIIH complex, the RPA heterotrimer composed of RPA1, RPA2 and RPA3, coats the undamaged single strand DNA (ssDNA) (de Laat et al. 1998), thereby protecting it from incision and enabling the correct positioning of the NER endonucleases. The interaction of RPA with XPA facilitates RPA recruitment to the global genome nucleotide excision repair (GG-NER) site (He et al. 1995, Ikegami et al. 1998). A DNA endonuclease ERCC5 (XPG) is recruited to the GG-NER site, 3' to the DNA damage, through its interaction with the TFIIH complex (Dunand-Sauthier et al. 2005, Zotter et al. 2006, Ito et al. 2007) and the RPA heterotrimer (de Laat et al. 1998).
Where:
  RPA heterotrimer = complex of RPA2, RPA1, RPA3
  pre-incision complex with open DNA bubble = complex of ERCC5, RPA heterotrimer, Open bubble-dsDNA:PAR-UV-DDB:TFIIH Core:XPA:PAR-PARP1, PAR-PARP2:CHD1L
References, PMID: 9716411, 17466625, 7700386, 9699634, 15590680, 17000769
Next: step 10

(8) USP45 deubiquitinates ERCC1
Equation: Ub:ERCC1 + H2O -> Ubiquitin + ERCC1
Location: nucleoplasm
Enzyme or catalyst: USP45, cysteine-type deubiquitinase activity (EC 3.4.19.12)
USP45 ubiquitin protease, mutated in prostate cancer and B-cell lymphoma, deubiquitinates ERCC1. While the mechanism and timing of ERCC1 ubiquitination are not known, deubiquitination of ERCC1 by USP45 enables ERCC1 recruitment to DNA damage sites in nucleotide excision repair (NER) and repair of interstrand cross-links (ICLR) (Perez-Oliva et al. 2015).
Where:
  Ub:ERCC1 = complex of Ub-ERCC1, Ubiquitin
  Ub-ERCC1: with ubiquitinylated lysine
References, PMID: 25538220
Next: step 9

(9) ERCC1 binds ERCC4 (XPF)
Equation: ERCC4 + ERCC1 -> ERCC1:ERCC4
Location: nucleoplasm
ERCC1 binds ERCC4 (XPF) to form a heterodimeric ERCC1:ERCC4 (ERCC1:XPF) complex with a DNA endonuclease activity, where ERCC4 is the catalytic subunit. Suitable substrates for the ERCC1:ERCC4 endonuclease are single strand DNA (ssDNA) and ssDNA region of a duplex DNA with an open bubble structure (Park et al. 1995).
Where:
  ERCC1:ERCC4 = complex of ERCC4, ERCC1
References, PMID: 7559382
Next: step 10

(10) Binding of ERCC1:ERCC4 (ERCC1:XPF) to pre-incision complex in GG-NER
Equation: pre-incision complex with open DNA bubble + ERCC1:ERCC4 -> incision complex for GG-NER
Location: nucleoplasm
ERCC1:ERCC4 (ERCC1:XPF) DNA endonuclease complex binds 5' to the DNA damage at global genome nucleotide excision repair (GG-NER) sites to form the incision complex. Binding of ERCC5 (XPG) to the NER site precedes the recruitment of ERCC1:ERCC4 (Riedl et al. 2003). ERCC1 directly interacts with XPA, and this interaction is necessary for the loading of ERCC1:ERCC4 to the open bubble structure in damaged dsDNA and the progression of GG-NER (Tsodikov et al. 2007, Orelli et al. 2010).
Where:
  incision complex for GG-NER = complex of pre-incision complex with open DNA bubble, ERCC1:ERCC4
References, PMID: 17948053, 14517266, 19940136
Leads on, in another pathway, to: 5'- incision of DNA by ERCC1:ERCC4 in GG-NER (in Dual Incision in GG-NER)

Participating genes (43): CCNH, CDK7, CETN2, CHD1L, CUL4A, CUL4B, DDB1, DDB2, ERCC1, ERCC2, ERCC3, ERCC4, ERCC5, GTF2H1, GTF2H2, GTF2H3, GTF2H4, GTF2H5, MNAT1, PARP1, PARP2, PIAS1, PIAS3, RAD23A, RAD23B, RBX1, RNF111, RPA1, RPA2, RPA3, RPS27A, SUMO1, SUMO2, SUMO3, UBA52, UBB, UBC, UBE2I, UBE2N, UBE2V2, USP45, XPA, XPC